Caption: The figure shows various cellular targets of radiofrequency electromagnetic waves (RF-EMW). Acute (short term) exposure to RF-EMW can stimulate plasma membrane NADH oxidase which can increase reactive oxygen species (ROS) formation. Increase in ROS can stimulate endothelial growth factor (EGF) receptor which in turn activates extra cellular signal regulated kinase (ERK) pathway. ERK pathway consist of subsequent activation of Ras, Raf proteins and mitogen-activated protein kinase (MAPK). MAPK pathway has tumor promoting role. Chronic exposure to ROS can activate various stress kinase (p38 MAP kinase). Activation of p38 MAP kinase can stimulate ERK pathway and also lead to phosphorylation of heat shock proteins (Hsp) which inhibits apoptosis. Inhibition of apoptosis might promote carcinogenesis by prolonging survival of cell with damaged DNA. Hsp also stabilizes endothelial stress fiber and alters secretion of bFGF. This can lead to increase in permeability of blood testis barrier and causes infertility. RF-EMW can also promote cancer by stimulating ornithine decarboxylase (ODC), a rate limiting enzyme in polyamine synthesis pathway as well as by interfering with plasma membrane calcium channels.
Paper: Pathophysiology of cell phone radiation: oxidative stress and carcinogenesis with focus on male reproductive system. Nisarg R Desai, et al. Reprod Biol Endocrinol. 2009;7:114-114. PMC2776019, Figure 1
Pathway figure: Figure shows various cellular targets of radiofrequency electromagnetic waves (RF-EMW)
